Curated chemical-gene interactions, Comparative Toxicogenomics Database
Organism: Homo sapiens

Interactions in context:
- [Flurbiprofen results in decreased activity of AKR1C3 protein] which results in increased chemical synthesis of the compound (PMID 21187079)
- [tolfenamic acid results in decreased activity of AKR1C3 protein] which results in increased chemical synthesis of the compound (PMID 21187079)

Compound: farnesoic acid (MeSH C007702)
